SEED subsystem: Aromatic Amin Catabolism

NOt many pathways related to this SS are well known. we are listing here the most typical one, generally present in a diverse group of bacteria

S M Cuskey and R H Olsen,J Bacteriol. 1988 January; 170(1): 393399.
Catabolism of aromatic biogenic amines by Pseudomonas aeruginosa PAO1 via meta cleavage of homoprotocatechuic acid.http://www.pubmedcentral.gov/pagerender.fcgi?artid=210655&pageindex=2#page
TynC,D,E,F


Variant code:
Presence of maoA and (optional) Nitrilotriacetate monooxygenase/4-hydroxyphenylacetate 3-monooxygenase are indicated by a variant 2- maoA function and the main pathway functions are present or 9- only maoA is present. 3- all known part of PHA pathway,
4,6,7-functions might belong to other aromatics (not aromatic amine) degradation, 7-very likely other aromatics degradation, 1-eukaryotic

Functions downstream feaB are included in a SS : 'phenylacetate catabolism' and not considered as a variant for this SS.
Octopamine hydrolase-is a missing sequence
HPAD-no sequences (can be one of cytochromes p450 in euks)